Pathway: NAD(+) biosynthesis
Organism: Methanosarcina barkeri (strain Fusaro / DSM 804)

Class: Cofactor biosynthesis

Sub-pathway: NAD(+) from nicotinamide D-ribonucleotide
Step 1 of 1: Nicotinamide-nucleotide adenylyltransferase, gene Mbar_A0256, UniProt Q46FV2, EC 2.7.7.1
  beta-nicotinamide D-ribonucleotide + ATP + H(+) = diphosphate + NAD(+) [RHEA:21360]
  Location: Cytoplasm
  Evidence for the pathway: by sequence model

Sub-pathway: iminoaspartate from L-aspartate (dehydrogenase route)
Step 1 of 1: L-aspartate dehydrogenase, gene nadX (Mbar_A1866), UniProt Q46BD6, EC 1.4.1.21
  L-aspartate + NADP(+) + H2O = oxaloacetate + NH4(+) + NADPH + H(+) [RHEA:11784]
  L-aspartate + NAD(+) + H2O = oxaloacetate + NH4(+) + NADH + H(+) [RHEA:11788]
  Evidence for the pathway: by sequence model

Sub-pathway: quinolinate from iminoaspartate
Step 1 of 1: Quinolinate synthase, gene nadA (Mbar_A1865), UniProt Q46BD7, EC 2.5.1.72
  iminosuccinate + dihydroxyacetone phosphate => quinolinate + phosphate + 2 H2O + H(+) [RHEA:25888]
  Cofactors: [4Fe-4S] cluster
  Location: Cytoplasm
  Evidence for the pathway: by sequence model
